Regulon: HrcA regulon
Organism: Streptococcus agalactiae 2603V/R
Source: RegPrecise 3
Regulator type: Transcription factor
Regulation mode: repressor
Size: 6 genes in 3 operons
Method: comparative genomics reconstruction; positions are relative to the first gene's start codon
Biological process: Heat shock response
Effector: Heat shock
Regulator family: HrcA
Regulator locus tag: SAG0095
Regulog: HrcA - Streptococcaceae

Regulated operons:
Operon hrcA-grpE-dnaK
  Sites: TTAGCACTCTTTGAATAAGAGTGCTAA at -140 (score 7.9); TTAGCAGTCGATGTGTAAGAGTGCTAA at -58 (score 7.2)
  hrcA (SAG0095): Heat shock response transcriptional regulator HrcA, HrcA family
  grpE (SAG0096): Heat shock protein GrpE
  dnaK (SAG0097): Chaperone protein DnaK
Operon groS-groL
  Site: TTAGCACTCTCTGTATAAGAGTGCTAA at -64 (score 7.5)
  groS (SAG2075): Heat shock protein 60 family co-chaperone GroES
  groL (SAG2074): Heat shock protein 60 family chaperone GroEL
Operon clpL
  Site: TTAGCACTCTAATATATTCAGTGCTAA at -143 (score 6.9)
  clpL (SAG0488): ATP-dependent Clp protease, ATP-binding subunit
